Regulon: LexA regulon
Organism: Lactobacillus fermentum IFO 3956
Source: RegPrecise 3
Regulator type: Transcription factor
Regulation mode: repressor
Size: 8 genes in 5 operons
Method: comparative genomics reconstruction; positions are relative to the first gene's start codon
Biological process: SOS response
Effector: DNA damage
Regulator family: LexA
Regulator locus tag: LAF_0708
Regulog: LexA - Lactobacillaceae

Regulated operons:
- uvrB-uvrA. Site: ACGAATAAACGTTCGT at -99 (score 4.7). Genes: uvrB (LAF_0353): Excinuclease ABC, subunit B; uvrA (LAF_0354): Excinuclease ABC, subunit A.
- lexA. Site: TCGAACGTACGTTTTA at -79 (score 4.9). Genes: lexA (LAF_0708): SOS-response regulator and protease LexA, LexA family (EC 3.4.21.88).
- recA. Site: CCGAACCCCTGTTCGA at -89 (score 3.9). Genes: recA (LAF_0511): DNA recombinase A.
- addB-addA. Site: GCGAACATTCATTCCC at -75 (score 4.1). Genes: addB (LAF_0036): ATP-dependent nuclease, subunit B; addA (LAF_0037): ATP-dependent nuclease, subunit A.
- umuC-lp_3022. Site: CCGAACACTTGTTCCG at -67 (score 3.9). Genes: umuC (LAF_1605): UV-damage repair protein; lp_3022 (LAF_1606): Conserved hypothetical protein.
